azidomorphine
organism not stated, Comparative Toxicogenomics Database, MeSH C006659

Effects on cell and tissue processes:
- azidomorphine results in decreased chemical synaptic transmission, in Thalamus (PMID 27263)
- azidomorphine results in decreased chemical synaptic transmission, in Cerebral Cortex (PMID 27263)
- azidomorphine results in decreased chemical synaptic transmission, in Spinal Cord (PMID 27263)
